# hydrogenase

Organism: Escherichia coli K-12

## Reactions catalysed
Hydrogen + 2 Hydrogen Ion + 2-Demethylmenaquinone 8 => 2-Demethylmenaquinone 8 + 2 Hydrogen Ion
2-Demethylmenaquinol 8 + Hydrogen Ion + Hydrogen => 2-Demethylmenaquinone 8 + Hydrogen Ion

## Subunits
Hydrogenase-1 small chain (hyaA, UniProt P69739), EC 1.12.99.6. Involved in NADH dehydrogenase (ubiquinone) activity. This is one of three E.coli hydrogenases synthesized in response to different physiological conditions. HYD1 is believed to have a role in hydrogen cycling during fermentative growth.
Hydrogenase-1 large chain (hyaB, UniProt P0ACD8), EC 1.12.99.6. Involved in nickel cation binding. This is one of three E.coli hydrogenases synthesized in response to different physiological conditions. HYD1 is believed to have a role in hydrogen cycling during fermentative growth.
Probable Ni/Fe-hydrogenase 1 B-type cytochrome subunit (hyaC, UniProt P0AAM1). Involved in electron carrier activity. Probable b-type cytochrome.